# diflapolin
Type: synthetic organic

Targets:
1. epoxide hydrolase 2 [EPHX2] (inhibitor, inhibition, selective; pIC50 7.7; human; PMID 28839250)
2. 5-LOX activating protein (inhibitor, inhibition, selective; pIC50 7.5; human; PMID 28839250)